Regulon: FetR regulon
Organism: Roseiflexus castenholzii DSM 13941
Source: RegPrecise 3
Regulator type: Transcription factor
Regulation mode: repressor
Size: 17 genes in 3 operons
Method: comparative genomics reconstruction; positions are relative to the first gene's start codon
Biological process: Iron homeostasis
Effector: Iron ion, (Fe2+)
Regulator family: DtxR
Regulator locus tag: Rcas_4363
Regulog: FetR - Chloroflexia

Regulated operons:
Operon fbpA-fbpB
  Site: ATGTTAGAGTAACCTAACAC at -159 (score 5.5)
  fbpA (Rcas_3171): Ferric iron ABC transporter, periplasmic-binding protein
  fbpB (Rcas_3172): Ferric iron ABC transporter, permease protein
Operon RoseRS_4469-ftr-RoseRS_4467-RoseRS_4466
  Site: TTATTAGCATATGCTAACAT at -98 (score 6.3)
  RoseRS_4469 (Rcas_0821): hypothetical protein
  ftr (Rcas_0820): High-affinity Fe2+ permease, FTR family
  RoseRS_4467 (Rcas_0819): hypothetical protein
  RoseRS_4466 (Rcas_0818): hypothetical protein
Operon hmuV-hmuT-hmuU-RoseRS_3567-RoseRS_0755-RoseRS_3569-COG2329-RoseRS_3571-RoseRS_3572-RoseRS_3573-fetR
  Site: TTATTAGACTATACTAACTT at -123 (score 5.9)
  hmuV (Rcas_4373): Heme ABC transporter, ATPase component HmuV
  hmuT (Rcas_4372): Heme ABC transporter, hemin-binding periplasmic component hmuT
  hmuU (Rcas_4371): Heme ABC transporter, permease component HmuU
  RoseRS_3567 (Rcas_4370): hypothetical protein
  RoseRS_0755 (Rcas_4369): Hypothetical similar to CcmC, putative heme lyase for CcmE
  RoseRS_3569 (Rcas_4368): hypothetical protein
  COG2329 (Rcas_4367): hypothetical monooxygenase
  RoseRS_3571 (Rcas_4366): Hemin ABC transporter, permease protein
  RoseRS_3572 (Rcas_4365): hypothetical protein
  RoseRS_3573 (Rcas_4364): hypothetical protein
  fetR (Rcas_4363): Ferrous iron dependent repressor, DtxR family
